EC 2.3.1.48: histone acetyltransferase (BRENDA) (part 22 of 26)

Molecular weight:
- MORF protein contains histone acetyltransferase, and transcription activating and repressing domains; Homo sapiens [Champagne 1999]
- amino acid sequence comparison, Gcn5; Homo sapiens, Saccharomyces cerevisiae, Tetrahymena thermophila [Langer 2002]
- enzyme is part of a bridging complex, containing Ada2 and Ada3, for gene activation; Saccharomyces cerevisiae [Berger 1999]
- model of protein complex composition; Homo sapiens, Saccharomyces cerevisiae [Berger 1999]
- three-dimensional structure of the ternary complex of tGcn5 domain; Homo sapiens, Saccharomyces cerevisiae [Trievel 2000, Langer 2001]
- 110000 Da (enzyme form B1, gel filtration); Rattus norvegicus [Gallwitz 1972]
- 110000 Da (gel filtration); Saccharomyces cerevisiae [Travis 1984]
- 110000 enzyme forms I and II, gel filtration; Sus scrofa [Attisano 1990]
- 120000 Da (enzyme form A, gel filtration); Pisum sativum, Bos taurus [Sendra 1986, Sures 1980]
- 125000 Da; Saccharomyces cerevisiae [Shia 2005]
- 130000 Da (enzyme form B, gel filtration); Saccharomyces cerevisiae [Lopez-Rodas 1985]
- 150000 Da (enzyme form A, gel filtration); Bos taurus [Libby 1978]
- 160000 Da (enzyme form A, gel filtration); Saccharomyces cerevisiae [Lopez-Rodas 1985]
- 160000 Da (enzyme form B, gel filtration); Pisum sativum [Salvador 1985]
- 160000 Da (nondenaturing PAGE); Drosophila melanogaster [Wiegand 1981]
- 170000 Da (gel filtration, 0.2 M KCl); Artemia salina [Cano 1979]
- 175000 Da (enzyme form B, gel filtration); Bos taurus [Libby 1978]
- 20000 Da (SDS-PAGE, rough estimation from figure); Homo sapiens [Ko 2009]
- 200000 Da (above, enzyme form C, gel filtration); Bos taurus [Sures 1980]
- 224000 Da (Moz); Mus musculus [Perez-Campo 2009]
- 28000 Da (SDS-PAGE); Homo sapiens [Ko 2009]
- 280000 Da (10 mM Tris-HCl, gel filtration); Artemia salina [Cano 1979]
- 29000 Da (1 * 44000 + 1 * 75000 + 1 * 29000, the SAS complex consists of Sas2, Sas4 and Sas5, mass spectrometry analysis); Saccharomyces cerevisiae [Shia 2005]
- 32000 Da (enzyme-putrescine complex, gel filtration); Acinetobacter baumannii [Tomar 2020]
- 39366 Da (x * 39366, RmtA, calculation from nucleotide sequence); Aspergillus nidulans [Trojer 2004]
- 40000 1 * 50000 + 1 * 40000, enzyme form II, SDS-PAGE; Sus scrofa [Attisano 1990]
- 43000 Da (x * 43000, recombinant Ada2/Ada3/Gcn5-enzyme complex, SDS-PAGE, x * 43200, recombinant Piccolo NuA4-enzyme complex, SDS-PAGE); Saccharomyces cerevisiae [Barrios 2007]
- 43200 Da (x * 43000, recombinant Ada2/Ada3/Gcn5-enzyme complex, SDS-PAGE, x * 43200, recombinant Piccolo NuA4-enzyme complex, SDS-PAGE); Saccharomyces cerevisiae [Barrios 2007]
- 44000 Da (1 * 44000 + 1 * 75000 + 1 * 29000, the SAS complex consists of Sas2, Sas4 and Sas5, mass spectrometry analysis); Saccharomyces cerevisiae [Shia 2005]
- 45000 1 * 45000 + 1 * 62000, enzyme form I, SDS-PAGE; Sus scrofa [Attisano 1990]
- 45000 Da (1 * 45000 + 1 * 50000, enzyme form B, SDS-PAGE); Zea mays [Eberharter 1996, Lusser 1999]
- 50000 1 * 50000 + 1 * 40000, enzyme form II, SDS-PAGE; Sus scrofa [Attisano 1990]
- 50000 Da (1 * 45000 + 1 * 50000, enzyme form B, SDS-PAGE); Zea mays [Eberharter 1996, Lusser 1999]
- 61042 Da (x * 61042, RmtB, calculation from nucleotide sequence); Aspergillus nidulans [Trojer 2004]
- 62000 1 * 45000 + 1 * 62000, enzyme form I, SDS-PAGE; Sus scrofa [Attisano 1990]
- 64000 Da (enzyme alone or in complex with spermine, gel filtration); Acinetobacter baumannii [Tomar 2020]
- 70000 Da (enzyme form A, gel filtration); Bos taurus [Belikoff 1980]
- 75000 Da (1 * 44000 + 1 * 75000 + 1 * 29000, the SAS complex consists of Sas2, Sas4 and Sas5, mass spectrometry analysis); Saccharomyces cerevisiae [Shia 2005]
- 80000 Da (NuA4-like enzyme, sucrose density gradient centrifugation); Tetrahymena thermophila [Ohba 1999]
- 90000 Da (enzyme form B, gel filtration); Zea mays [Eberharter 1996]
- 92000 Da (enzyme form B2, gel filtration); Rattus norvegicus [Gallwitz 1972]
- 94000 Da (gel filtration, glycerol gradient ultracentrifugation); Sus scrofa [Kelner 1984]
- 96000 Da (gel filtration); Rattus norvegicus [Wiktorowicz 1982]
- 98000 Da (enzyme form B, gel filtration); Bos taurus [Sures 1980]
- 99000 Da (enzyme form A, gel filtration); Rattus norvegicus [Gallwitz 1972]
- amino acid composition and of enzyme forms I and II are indistinguishable, specific antibodies are not cross-reactive; Sus scrofa [Attisano 1990]

pH optimum:
- pI: 7.8-8.2; Rattus norvegicus [Wiktorowicz 1982]
- reaction kinetic is pH-dependent; Homo sapiens [Tanner 2000a]
- 6.9 (assay at); Rattus norvegicus [Fukushima 1980]
- 7.4 (assay at); Sus scrofa, Rattus norvegicus [Kelner 1984, Park 2005]
- 7.5; Sus scrofa, Rattus norvegicus [Kelner 1984, Wiktorowicz 1982]
- 7.5 (assay at); Saccharomyces cerevisiae, Homo sapiens [Berndsen 2007, Leemhuis 2008, Lu Vo 2017]
- 7.6 (assay at); Homo sapiens, Saccharomyces cerevisiae [Yuan 2012]
- 7.8; Bos taurus [Libby 1978]
- 7.8 (assay at); Bos taurus [Cullis 1982, Belikoff 1980]
- 7.8 (enzyme form B, substrate histone); Rattus norvegicus [Libby 1980]
- 7.8-8.8 (enzyme form B, substrate spermidine); Rattus norvegicus [Libby 1980]
- 7.9 (assay at); Homo sapiens [Guelman 2009]
- 7.9-8.6 (enzyme form B); Pisum sativum [Salvador 1985]
- 8; Homo sapiens [Vo 2020]
- 8 (PCAF protein); Homo sapiens [Lau 2000, Poux 2002]
- 8 (assay at); Tetrahymena thermophila, Homo sapiens, Mus musculus, Schizosaccharomyces pombe, Saccharomyces cerevisiae, Toxoplasma gondii, Bacillus subtilis [Ohba 1999, Lau 2000, Poux 2002, Toleman 2006, Benson 2007, Mantelingu 2007, Stimson 2005, Hilton 2005, Guidez 2005, Huang 2005, Sun 2005, Lee 2007, Fillingham 2008, Jeffers 2016a, Carradori 2014, Stilger 2013, Jeffers 2016b, Vo 2020, Carabetta 2019]
- 8 (tGnc5 domain); Tetrahymena thermophila [Poux 2002]
- 8-9.2 (assay at); Saccharomyces cerevisiae [Decker 2008]
- 8.1 (enzyme form A); Rattus norvegicus [Gallwitz 1972]
- 8.2; Saccharomyces cerevisiae [Travis 1984]
- 8.2 (assay at); Betapolyomavirus macacae [Otto 1980]
- 8.2-8.5 (enzyme form B); Zea mays [Eberharter 1996]
- 8.3 (assay at); Bos taurus [Bohm 1980]
- 8.5; Artemia salina [Cano 1979]
- 8.5-8.8 (enzyme form A, substrate spermidine); Rattus norvegicus [Libby 1980]
- 8.7 (enzyme form B1 and B2); Rattus norvegicus [Gallwitz 1972]
- 8.7 (spermidine); Bos taurus [Libby 1978]
- 8.8 (enzyme form A, substrate histine); Rattus norvegicus [Libby 1980]
- 9; Drosophila melanogaster [Wiegand 1981]

pH range:
- pH profiles of wild-type and mutant enzymes; Saccharomyces cerevisiae [Berndsen 2007]
- 6-9.5 (PCAF protein); Homo sapiens [Tanner 2000a]
- 6.5-9.5 (less than 10% of activity maximum below pH 6.5 and above pH 9.5); Saccharomyces cerevisiae [Travis 1984]
- 6.6-8.4 (about 50% of activity maximum at pH 6.6 and pH 8.4); Sus scrofa [Kelner 1984]
- 8-9 (activity range, inactive below); Homo sapiens [Vo 2020]

Temperature optimum:
- 22 °C (assay at room temperature); Mus musculus, Saccharomyces cerevisiae [Toleman 2006, Decker 2008]
- 22-37 °C (assay at); Homo sapiens [Leemhuis 2008]
- 25 °C; Saccharomyces cerevisiae [Travis 1984]
- 25 °C (assay at); Saccharomyces cerevisiae [Berndsen 2007]
- 30 °C (MORF protein, assay at); Homo sapiens [Champagne 1999]
- 30 °C (NuA4-like protein, assay at); Tetrahymena thermophila [Ohba 1999]
- 30 °C (PCAF protein, assay at); Homo sapiens [Lau 2000, Poux 2002]
- 30 °C (assay at); Rattus norvegicus, Homo sapiens, Mus musculus, Saccharomyces cerevisiae, Toxoplasma gondii [Park 2005, Mantelingu 2007, Stimson 2005, Hilton 2005, Guidez 2005, Huang 2005, Sun 2005, Perez-Campo 2009, Fillingham 2008, Kim 2009b, Yang 2011, Yuan 2012, Carradori 2014, Stilger 2013, Lu Vo 2017]
- 30 °C (tGcn5 domain); Tetrahymena thermophila [Poux 2002]
- 37 assay at; Sus scrofa [Attisano 1990]
- 37 °C (about); Pisum sativum [Salvador 1985]
- 37 °C (assay at); Rattus norvegicus, Sus scrofa, Bos taurus, Betapolyomavirus macacae, Schizosaccharomyces pombe, Homo sapiens, Toxoplasma gondii, Bacillus subtilis [Gallwitz 1972, Fukushima 1980, Kelner 1984, Cullis 1982, Otto 1980, Belikoff 1980, Bohm 1980, Benson 2007, Guelman 2009, Jeffers 2016a, Jeffers 2016b, Vo 2020, Carabetta 2019]
- 37 °C (enzyme form B); Zea mays [Eberharter 1996]
- 4 37; Sus scrofa [Attisano 1990]

pH stability:
- 6-10 (irreversible loss of activity below pH 6.0 and above pH 10.0); Saccharomyces cerevisiae [Travis 1984]
- 6.5 (rapid loss of activity below); Drosophila melanogaster [Wiegand 1981]

Thermal stability:
- enzyme is highly unstable during purification, solubilization at -10°C; Zea mays [Eberharter 1996]
- 20 °C (half-life: 20 h); Artemia salina [Cano 1979]
- 37 °C (glycerol protects against thermal denaturation at 37°C); Sus scrofa, Rattus norvegicus [Kelner 1984, Wiktorowicz 1982]
- 37 °C (half-life: 22.2 min); Rattus norvegicus [Wiktorowicz 1982]
- 40 °C (half-life: 2 min); Artemia salina [Cano 1979]
- 45 °C (half-life: 9.54 min); Rattus norvegicus [Wiktorowicz 1982]
- 60 °C (1 min, irreversible denaturation); Saccharomyces cerevisiae, Drosophila melanogaster [Travis 1984, Wiegand 1981]
- 95 °C (30 min, inactivation); Homo sapiens [Vo 2020]

Stability:
- acetyl-CoA stabilizes the enzyme form PCAF; Homo sapiens [Herrera 1997]
- dialysis destabilizes; Rattus norvegicus [Fukushima 1980]
- glycerol protects against thermal denaturation at 37°C; Sus scrofa [Kelner 1984]
- NaCl, 1.0 M, stable for several days; Saccharomyces cerevisiae [Travis 1984]
- sensitive to freezing; Saccharomyces cerevisiae [Travis 1984]
- the recombinant wild-type tGCN5 shows a half-life of 31.2 min; Tetrahymena thermophila [Voloshchuk 2009]

Storage:
- -20°C, 50% glycerol, stable for several months; Saccharomyces cerevisiae [Travis 1984]
- -70°C, crude extract, 25mM Tris-HCl, after treatment with DNase I, 10% glycerol, stable for months; Tetrahymena thermophila [Ohba 1999]
- -80°C, stable for at least 6 months; Bos taurus [Belikoff 1980]
- 0°C, 3 M KCl, 1 month; Rattus norvegicus [Fukushima 1980]
- 4°C, stable for several weeks; Saccharomyces cerevisiae [Lopez-Rodas 1985]

Organic solvents:
- dimethyl sulfoxide (irreversible inactivation at 2% v/v); Zea mays [Eberharter 1996]
- Ethanol (irreversible inactivation at 2% v/v); Zea mays [Eberharter 1996]
- isopropanol (irreversible inactivation at 2% v/v); Zea mays [Eberharter 1996]

Crystal structure:
- crystal structure of tGcn5 bound to 19-residue histone H4 and P53 peptides; Tetrahymena sp. [Poux 2003]
- crystallization of the catalytic domains of Gcn5 and p/CAF with a number of peptide substrates including sequences from histone and p53; Saccharomyces cerevisiae [Berndsen 2008]
- in complex with acetyl coenzyme A and histone H4 peptide, i.e. residues 1-20, to 1.9 A resolution. The cofactor and the side chain of lysine 12 of histone H4 peptide are placed in the canyon between the central and C-terminal domains. Histone H4 peptide adopts a well-defined conformation and establishes an extensive set of interactions with the enzyme including invariant residues Glu64 and Trp199, which together govern substrate-binding specificity. There is a cumulative effect of the active-site residues Glu187, Glu276, and Asp277 on deprotonation of the epsilon-amino group of reactive Lys12 for direct attack of the acetyl group of the cofactor; Homo sapiens [Wu 2012]
- in complex with BRPF2, sitting drop vapor diffusion method, using 2% (w/v) tacsimate (pH 8.0), 0.1 M Tris-HCl (pH 8.5) and 12% (w/v) polyethylene glycol 3350; Homo sapiens [Tao 2017]
- modeling of the initial complex between acetyltransferase Gcn5, acetyl-CoA and histone H3 and 20 ns molecular dynamics simulation. Glu80 acts as the general base for deprotonation of residue Lys171 from H3. Glu80, water180 and Lys171 form a proton-wire for the deprotonation process of Lys171. Both loop alpha7-beta7 and loop alpha1-alpha2 play a critical role in binding substrate H3; Homo sapiens [Jiang 2012]
- molecular model of the complex between enzyme Rtt109 and histone chaperone Vps75 based on X-ray diffraction of crystals. The model reveals distinct negative electrostatic surfaces on an Rtt109 molecule that interface with complementary electropositive ends of a symmetrical Vps75 dimer. Rtt109 variants with interface point substitutions lack the ability to be fully activated by Vps75, yet these variants show no adverse effect on Asf1-dependent Rtt109 activities in vitro and in vivo. Molecular model with a 1:2 complex of Rtt109-Vps75 which acetylates a heterodimer of H3-H4; Saccharomyces cerevisiae [Kolonko 2010]
- purified recombinant detagged enzyme in apoform and bound to acetyl-CoA, hanging drop vapor diffusion method, mixing of 8.5 mg/ml protein solution with reservoir solution contains 16% PEG 1000, 0.2 M calcium acetate, and 0.1 M Tris-HCl, pH 7.0, crystals of acetyl-CoA bound enzyme are obtained by mixing 0.49 mM protein and 0.7 mM acetyl-CoA and equilibrating with a well solution composed of 15% PEG 3350, 0.2 M ammonium citrate dibasic, and 0.1 M Tris-HCl, pH 7.5, 20°C, X-ray diffraction structure determination and analysis at 2.21 A and 1.62 A resolution, respectively, molecular replacement using the putative acetyltransferase YpeA structure (PDB ID 2PDO) as a search model, model building; Pseudomonas aeruginosa [Shin 2017]
- tGcn5 domain cocrystallized with inhibitor histone H3-methyl-CoA-peptide of 20 amino acid residues, hanging drop vapour diffusion method at 20°C, 2.0 M (NH4)2SO4, 0.1 M Na cacodylate, pH 6.6, 0.2 M NaCl, CoA is bound via isopropionyl linker to Lys14, structure analysis, modeling of conformational changes; Tetrahymena thermophila [Poux 2002]
- the X-ray crystal structures of yeast Esa1 (yEsa1/KAT5) bound to a bisubstrate H4K16CoA inhibitor and human MOF (hMOF/KAT8/MYST1) reveal that they are autoacetylated at a strictly conserved lysine residue in MYST proteins; Homo sapiens, Saccharomyces cerevisiae [Yuan 2012]
- visualization of multifunctional transcription activator p300 by atomic force microscopy. p300 is almost prolate ellipsoidal in shape, having several bulges. The functionally significant N-terminal and C-terminal regions are located near one end and centre of the molecule, respectively. The presence of N- and C-terminal regions near the central portion of the prolate ellipsoid suggests that all four domain could exist spatially close near the central portion of the molecule and hence capable of binding all four domains simultaneously. The complex between p300 and tumor suppressor protein p53 is elongated in shape. p53 binds at the central region of p300; Homo sapiens [Banerjee 2012]

Cloning:
- 7 genes coding for putative HATs, DNA and amino acid sequence determination and analysis, genome-wide analysis of HAT and HDAC genes, and phylogenetic analysis, detailed overview; Vitis vinifera [Aquea 2010]
- analysis and mechanism of gene expression; Rattus norvegicus [Park 2005]
- ATAC2, DNA and amino acid sequence determination and analysis, Atac2 fused to two HA and two FLAG tags is stably expressed in nuclei of HEK-293 cells and in murine C2C12 cells; Homo sapiens [Guelman 2009]
- ATAC2, genotyping; Mus musculus [Guelman 2009]
- construction of a plasmid generated to facilitate double homologous recombination to remove the DNA encoding C-terminal transmembrane domain from the genomic locus of TgElp3, transient expression of recombinant YFP-tagged in RHDELTAhx parasites from a vector construct using the tubulin promoter and containing anHXGPRT selection marker; Toxoplasma gondii [Stilger 2013]
- expressed as a His-tagged fusion protein in Escherichia coli; Arabidopsis thaliana [Servet 2008]
- expressed in Escherichia coli; Homo sapiens, Saccharomyces cerevisiae [Yuan 2012]
- expressed in Escherichia coli BL21(DE3) cells; Acinetobacter baumannii, Homo sapiens [Tomar 2020, Zhang 2018b, Tao 2017]
- expressed in Escherichia coli BL21-CodonPlus (DE3)-RIL cells; Homo sapiens [Ngo 2019]
- expression in Escherichia coli of SAS complex, consisting of Sas2, Sas4, and Sas5, Sas2 is His-tagged, coexpression; Saccharomyces cerevisiae [Sutton 2003]
- expression in HEK-293 cell; Homo sapiens [He 2011]
- expression in insect cells; Arabidopsis thaliana [Qian 2012]
- expression of Esa1 gene in Escherichia coli; Saccharomyces cerevisiae [Clarke 1999]
- expression of full-length MORF and PCAF proteins in Sf9 cells; Homo sapiens [Pelletier 2003]
- expression of Gcn5 and mutants thereof in Escherichia coli BL21 (DE3); Saccharomyces cerevisiae [Langer 2002]
- expression of Gcn5 protein catalytic domain in Escherichia coli BL21 (DE3); Saccharomyces cerevisiae [Tanner 2000b, Langer 2001]
- expression of GST-tagged enzyme in BSC40 cells via VTF-7 vaccinia virus transfection vector; Mus musculus [Toleman 2006]
- expression of His-tagged wild-type and mutant enzymes using the baculovrius transfection system; Mus musculus [Perez-Campo 2009]
- expression of His6-tagged enzyme in Spodoptora frugiperda Sf21 cell using the baculovirus infection system; Homo sapiens [Mantelingu 2007]
- expression of His6-tagged wild-type and mutant Esa1s in Escherichia coli strain BL21(DE3); Saccharomyces cerevisiae [Decker 2008]
- expression of isoform a in Escherichia coli; Homo sapiens [Wu 2012]
- expression of monofluorinated phenylalanine analogues, incorporated into tGCN5, using a phenylalanine auxotrophic Escherichia coli strain AFIQ containing the plasmid IQ, which constitutively expresses the lacIq repressor. Determination of Phe replacement by MALDI-TOF mass spectrometry; Tetrahymena thermophila [Voloshchuk 2009]
- expression of MORF protein as FLAG-tagged protein in Sf9 insect cells via baculovirus infection, and as Gal4-fusion protein in 293T cells, amino acid sequence; Homo sapiens [Champagne 1999]
- expression of mutant HATG485. Coexpression of HBO1 and Jade-1; Homo sapiens [Miotto 2010]
- expression of the catalytic domain of PCAF protein, amino acid residues 493-658, in Escherichia coli BL21 (DE3); Homo sapiens [Tanner 2000a, Lau 2000, Poux 2002]
- expression of the GST-tagged enzyme in Escherichia coli; Homo sapiens [Stimson 2005]
- expression of the His-tagged enzyme bound in the Ada2/Ada3/Gcn5 subcomplex of SAGA or the Piccolo NuA4 complex in Escherichia coli strain BL21(DE3), polycistronic vector, method development, overview; Saccharomyces cerevisiae [Barrios 2007]
- expression of Tip60 in H-1299 human lung carcinoma cells, leads to increased c-Myc protein stability in the transfected cells; Mus musculus [Voss 2009]
- expression of Tip60 protein, which contains an evolutionary conserved domain with yeast silencing factor, as His-tagged protein in Escherichia coli and as GFP-fusion protein in COS cells; Human Immunodeficiency Virus [Yamamoto 1997]
- expression of wild-type and inactive mutant Tip60 in HeLa cells and 293T cells; Homo sapiens [Sun 2005]
- expression of wild-type and mutant enzymes in Spodoptera frugiperda Sf9 cells using the baculovirus expression system, genetic regulation of enzyme expression, overview; Homo sapiens [Hilton 2005]
- expression of wild-type Sas3 protein and mutants as GST-fusion proteins in Escherichia coli; Saccharomyces cerevisiae [Takechi 1999]

References:
[Gallwitz 1972] Gallwitz, D.; Sures, I. Histone acetylation. Purification and properties of three histone-specific acetyltransferases from rat thymus nuclei (1972), Biochim. Biophys. Acta, 263, 315-328.
[Libby 1978] Libby, P.R. Calf liver nuclear N-acetyltransferases. Purification and properties of two enzymes with both spermidine acetyltransferase and histone acetyltransferase activities (1978), J. Biol. Chem., 253, 233-237.
[Fukushima 1980] Fukushima, M.; Ota, K.; Fujimoto, D.; Horiuchi, K. Nucleosome-histone acetyltransferase from rat liver chromatin (1980), Biochem. Biophys. Res. Commun., 92, 1409-1414.
[Sendra 1986] Sendra, R.; Salvador, M.L.; Lopez-Rodas, G.; Tordera, V.; Franco, L. A plant histone acetyltransferase specific for H3 in nucleosomes (1986), Plant Sci., 46, 189-194.
[Salvador 1985] Salvador, M.L.; Sendra, R.; Lopez-Rodas, G.; Tordera, V.; Franco, L. On the ubiquitous presence of histone acetyltransferase B in eukaryotes (1985), FEBS Lett., 191, 55-58.
[Libby 1980] Libby, P.R. Rat liver nuclear N-acetyltransferases: separation of two enzymes with both histone and spermidine acetyltransferase activity (1980), Arch. Biochem. Biophys., 203, 384-389.
[Lopez-Rodas 1985] Lopez-Rodas, G.; Perez-Ortin, J.E.; Tordera, V.; Salvador, M.L.; Franco, L. Partial purification and properties of two histone acetyltransferases from the yeast, Saccharomyces cerevisiae (1985), Arch. Biochem. Biophys., 239, 184-190.
[Attisano 1990] Attisano, L.; Lewis, P.N. Purification and characterization of two porcine liver nuclear histone acetyltransferases (1990), J. Biol. Chem., 265, 3949-3955.
[Travis 1984] Travis, G.H.; Colavito-Shepanski, M.; Grunstein, M. Extensive purification and characterization of chromatin-bound histone acetyltransferase from Saccharomyces cerevisiae (1984), J. Biol. Chem., 259, 14406-14412.
[Kelner 1984] Kelner, D.N.; McCarty, K.S. Porcine liver nuclear histone acetyltransferase. Partial purification and basic properties (1984), J. Biol. Chem., 259, 3413-3419.
[Cullis 1982] Cullis, P.M.; Wolfenden, R.; Cousens, L.S.; Alberts, B.M. Inhibition of histone acetylation by N-[2-(S-coenzyme A)acetyl] spermidine amide, a multisubstrate analog (1982), J. Biol. Chem., 257, 12165-12169.
[Otto 1980] Otto, B.; Bohm, J.; Knippers, R. A histone-specific acetyltransferase is associated with simian-virus-40 chromatin (1980), Eur. J. Biochem., 112, 363-366.
[Wiktorowicz 1982] Wiktorowicz, J.E.; Bonner, J. Studies on histone acetyltransferase. Partial purification and basic properties (1982), J. Biol. Chem., 257, 12893-12900.
[Wiegand 1981] Wiegand, R.C.; Brutlag, D.L. Histone acetylase from Drosophila melanogaster specific for H4 (1981), J. Biol. Chem., 256, 4578-4583.
[Belikoff 1980] Belikoff, E.; Wong, L.J.; Alberts, B.M. Extensive purification of histone acetylase A, the major histone N-acetyl transferase activity detected in mammalian cell nuclei (1980), J. Biol. Chem., 255, 11448-11453.
[Sures 1980] Sures, I.; Gallwitz, D. Histone-specific acetyltransferases from calf thymus. Isolation, properties, and substrate specificity of three different enzymes (1980), Biochemistry, 19, 943-951.
[Bohm 1980] Bohm, J.; Schlaeger, E.J.; Knippers, R. Acetylation of nucleosomal histones in vitro (1980), Eur. J. Biochem., 112, 353-362.
[Cano 1979] Cano, A.; Pestana, A. Purification and properties of a histone acetyltransferase from Artemia salina, highly efficient with H1 histone (1979), Eur. J. Biochem., 97, 65-72.
[Eberharter 1996] Eberharter, A.; Lechner, T.; Goralik-Schramel, M.; Loidl, P. Purification and characterization of the cytoplasmic histone acetyltransferase B of maize embryos (1996), FEBS Lett., 386, 75-81.
[Herrera 1997] Herrera, J.E.; Bergel, M.; Yang, X.J.; Nakatani, Y.; Bustin, M. The histone acetyltransferase activity of human GCN5 and PCAF is stabilized by coenzymes (1997), J. Biol. Chem., 272, 27253-27258.
[Yamamoto 1997] Yamamoto, T.; Horikoshi, M. Novel substrate specificity of the histone acetyltransferase activity of HIV-1-Tat interactive protein Tip60 (1997), J. Biol. Chem., 272, 30595-30598.
[Berger 1999] Berger, S.L. Gene activation by histone and factor acetyltransferases (1999), Curr. Opin. Cell Biol., 11, 336-341.
[Champagne 1999] Champagne, N.; Bertos, N.R.; Pelletier, N.; Wang, A.H.; Vezmar, M.; Yang, Y.; Heng, H.H.; Yang, X.J. Identification of a human histone acetyltransferase related to monocytic leukemia zinc finger protein (1999), J. Biol. Chem., 274, 28528-28536.
[Takechi 1999] Takechi, S.; Nakayama, T. Sas3 is a histone acetyltransferase and requires a zinc finger motif (1999), Biochem. Biophys. Res. Commun., 266, 405-410.
[Clarke 1999] Clarke, A.S.; Lowell, J.E.; Jacobson, S.J.; Pillus, L. Esa1p is an essential histone acetyltransferase required for cell cycle progression (1999), Mol. Cell. Biol., 19, 2515-2526.
[Ohba 1999] Ohba, R.; Steger, D.J.; Brownell, J.E.; Mizzen, C.A.; Cook, R.G.; Cote, J.; Workman, J.L.; Allis, C.D. A novel H2A/H4 nucleosomal histone acetyltransferase in Tetrahymena thermophila (1999), Mol. Cell. Biol., 19, 2061-2068.
[Lusser 1999] Lusser, A.; Eberharter, A.; Loidl, A.; Goralik-Schramel, M.; Horngacher, M.; Haas, H.; Loidl, P. Analysis of the histone acetyltransferase B complex of maize embryos (1999), Nucleic Acids Res., 27, 4427-4435.
[Tanner 2000a] Tanner, K.G.; Langer, M.R.; Denu, J.M. Kinetic mechanism of human histone acetyltransferase P/CAF (2000), Biochemistry, 39, 11961-11969.
[Lau 2000] Lau, O.D.; Courtney, A.D.; Vassilev, A.; Marzilli, L.A.; Cotter, R.J.; Nakatani, Y.; Cole, P.A. P300/CBP-associated factor histone acetyltransferase processing of a peptide substrate. Kinetic analysis of the catalytic mechanism (2000), J. Biol. Chem., 275, 21953-21959.
[Tanner 2000b] Tanner, K.G.; Langer, M.R.; Kim, Y.; Denu, J.M. Kinetic mechanism of the histone acetyltransferase GCN5 from yeast (2000), J. Biol. Chem., 275, 22048-22055.
[Trievel 2000] Trievel, R.C.; Li, F.Y.; Marmorstein, R. Application of a fluorescent histone acetyltransferase assay to probe the substrate specificity of the human p300/CBP-associated factor (2000), Anal. Biochem., 287, 319-328.
[Langer 2001] Langer, M.R.; Tanner, K.G.; Denu, J.M. Mutational analysis of conserved residues in the GCN5 family of histone acetyltransferases (2001), J. Biol. Chem., 276, 31321-31331.
[Poux 2002] Poux, A.N.; Cebrat, M.; Kim, C.M.; Cole, P.A.; Marmorstein, R. Structure of the GCN5 histone acetyltransferase bound to a bisubstrate inhibitor (2002), Proc. Natl. Acad. Sci. USA, 99, 14065-14070.
[Langer 2002] Langer, M.R.; Fry, C.J.; Peterson, C.L.; Denu, J.M. Modulating acetyl-CoA binding in the GCN5 family of histone acetyltransferases (2002), J. Biol. Chem., 277, 27337-27344.
[Sutton 2003] Sutton, A.; Shia, W.J.; Band, D.; Kaufman, P.D.; Osada, S.; Workman, J.L.; Sternglanz, R. Sas4 and Sas5 are required for the histone acetyltransferase activity of Sas2 in the SAS complex (2003), J. Biol. Chem., 278, 16887-16892.
[Poux 2003] Poux, A.N.; Marmorstein, R. Molecular basis for Gcn5/PCAF histone acetyltransferase selectivity for histone and nonhistone substrates (2003), Biochemistry, 42, 14366-14374.
[Trojer 2004] Trojer, P.; Dangl, M.; Bauer, I.; Graessle, S.; Loidl, P.; Brosch, G. Histone methyltransferases in Aspergillus nidulans: evidence for a novel enzyme with a unique substrate specificity (2004), Biochemistry, 43, 10834-10843.
[Shia 2005] Shia, W.J.; Osada, S.; Florens, L.; Swanson, S.K.; Washburn, M.P.; Workman, J.L. Characterization of the yeast trimeric-SAS acetyltransferase complex (2005), J. Biol. Chem., 280, 11987-11994.
[Pelletier 2003] Pelletier, N.; Champagne, N.; Lim, H.; Yang, X.J. Expression, purification, and analysis of MOZ and MORF histone acetyltransferases (2003), Methods, 31, 24-32.
[Park 2005] Park, P.H.; Lim, R.W.; Shukla, S.D. Involvement of histone acetyltransferase (HAT) in ethanol-induced acetylation of histone H3 in hepatocytes: potential mechanism for gene expression (2005), Am. J. Physiol. Gastrointest. Liver Physiol., 289, G1124-G1136.
[Berndsen 2007] Berndsen, C.E.; Albaugh, B.N.; Tan, S.; Denu, J.M. Catalytic mechanism of a MYST family histone acetyltransferase (2007), Biochemistry, 46, 623-629.
[Toleman 2006] Toleman, C.A.; Paterson, A.J.; Kudlow, J.E. The histone acetyltransferase NCOAT contains a zinc finger-like motif involved in substrate recognition (2006), J. Biol. Chem., 281, 3918-3925.
[Benson 2007] Benson, L.J.; Phillips, J.A.; Gu, Y.; Parthun, M.R.; Hoffman, C.S.; Annunziato, A.T. Properties of the type B histone acetyltransferase Hat1: H4 tail interaction, site preference, and involvement in DNA repair (2007), J. Biol. Chem., 282, 836-842.
[Mantelingu 2007] Mantelingu, K.; Kishore, A.H.; Balasubramanyam, K.; Kumar, G.V.; Altaf, M.; Swamy, S.N.; Selvi, R.; Das, C.; Narayana, C.; Rangappa, K.S.; Kundu, T.K. Activation of p300 histone acetyltransferase by small molecules altering enzyme structure: probed by surface-enhanced Raman spectroscopy (2007), J. Phys. Chem. B, 111, 4527-4534.
[Barrios 2007] Barrios, A.; Selleck, W.; Hnatkovich, B.; Kramer, R.; Sermwittayawong, D.; Tan, S. Expression and purification of recombinant yeast Ada2/Ada3/Gcn5 and Piccolo NuA4 histone acetyltransferase complexes (2007), Methods, 41, 271-277.
[Stimson 2005] Stimson, L.; Rowlands, M.G.; Newbatt, Y.M.; Smith, N.F.; Raynaud, F.I.; Rogers, P.; Bavetsias, V.; Gorsuch, S.; Jarman, M.; Bannister, A.; Kouzarides, T.; McDonald, E.; Workman, P.; Aherne, G.W. Isothiazolones as inhibitors of PCAF and p300 histone acetyltransferase activity (2005), Mol. Cancer Ther., 4, 1521-1532.
[Hilton 2005] Hilton, T.L.; Li, Y.; Dunphy, E.L.; Wang, E.H. TAF1 histone acetyltransferase activity in Sp1 activation of the cyclin D1 promoter (2005), Mol. Cell. Biol., 25, 4321-4332.
[Guidez 2005] Guidez, F.; Howell, L.; Isalan, M.; Cebrat, M.; Alani, R.M.; Ivins, S.; Hormaeche, I.; McConnell, M.J.; Pierce, S.; Cole, P.A.; Licht, J.; Zelent, A. Histone acetyltransferase activity of p300 is required for transcriptional repression by the promyelocytic leukemia zinc finger protein (2005), Mol. Cell. Biol., 25, 5552-5566.
[Huang 2005] Huang, W.C.; Chen, C.C. Akt phosphorylation of p300 at Ser-1834 is essential for its histone acetyltransferase and transcriptional activity (2005), Mol. Cell. Biol., 25, 6592-6602.
[Sun 2005] Sun, Y.; Jiang, X.; Chen, S.; Fernandes, N.; Price, B.D. A role for the Tip60 histone acetyltransferase in the acetylation and activation of ATM (2005), Proc. Natl. Acad. Sci. USA, 102, 13182-13187.
[Servet 2008] Servet, C.; Benhamed, M.; Latrasse, D.; Kim, W.; Delarue, M.; Zhou, D.X. Characterization of a phosphatase 2C protein as an interacting partner of the histone acetyltransferase GCN5 in Arabidopsis (2008), Biochim. Biophys. Acta, 1779, 376-382.
[Lee 2007] Lee, Y.H.; Hong, S.W.; Jun, W.; Cho, H.Y.; Kim, H.C.; Jung, M.G.; Wong, J.; Kim, H.I.; Kim, C.H.; Yoon, H.G. Anti-histone acetyltransferase activity from allspice extracts inhibits androgen receptor-dependent prostate cancer cell growth (2007), Biosci. Biotechnol. Biochem., 71, 2712-2719.
[Voss 2009] Voss, A.K.; Thomas, T. MYST family histone acetyltransferases take center stage in stem cells and development (2009), Bioessays, 31, 1050-1061.
[Voloshchuk 2009] Voloshchuk, N.; Zhu, A.Y.; Snydacker, D.; Montclare, J.K. Positional effects of monofluorinated phenylalanines on histone acetyltransferase stability and activity (2009), Bioorg. Med. Chem. Lett., 19, 5449-5451.
[Perez-Campo 2009] Perez-Campo, F.M.; Borrow, J.; Kouskoff, V.; Lacaud, G. The histone acetyl transferase activity of monocytic leukemia zinc finger is critical for the proliferation of hematopoietic precursors (2009), Blood, 113, 4866-4874.
[Berndsen 2008] Berndsen, C.E.; Denu, J.M. Catalysis and substrate selection by histone/protein lysine acetyltransferases (2008), Curr. Opin. Struct. Biol., 18, 682-689.
[Leemhuis 2008] Leemhuis, H.; Nightingale, K.P.; Hollfelder, F. Directed evolution of a histone acetyltransferase - enhancing thermostability, whilst maintaining catalytic activity and substrate specificity (2008), FEBS J., 275, 5635-5647.
[Decker 2008] Decker, P.V.; Yu, D.Y.; Iizuka, M.; Qiu, Q.; Smith, M.M. Catalytic-site mutations in the MYST family histone acetyltransferase Esa1 (2008), Genetics, 178, 1209-1220.
[Ko 2009] Ko, M.H.; Puglielli, L. Two endoplasmic reticulum (ER)/ER intermediate compartment-based lysine acetyltransferases post-translationally regulate BACE1 levels (2009), J. Biol. Chem., 284, 2482-2492.
[Fillingham 2008] Fillingham, J.; Recht, J.; Silva, A.C.; Suter, B.; Emili, A.; Stagljar, I.; Krogan, N.J.; Allis, C.D.; Keogh, M.C.; Greenblatt, J.F. Chaperone control of the activity and specificity of the histone H3 acetyltransferase Rtt109 (2008), Mol. Cell. Biol., 28, 4342-4353.
[Guelman 2009] Guelman, S.; Kozuka, K.; Mao, Y.; Pham, V.; Solloway, M.J.; Wang, J.; Wu, J.; Lill, J.R.; Zha, J. The double-histone-acetyltransferase complex ATAC is essential for mammalian development (2009), Mol. Cell. Biol., 29, 1176-1188.
[Miotto 2010] Miotto, B.; Struhl, K. HBO1 histone acetylase activity is essential for DNA replication licensing and inhibited by geminin (2010), Mol. Cell, 37, 57-66.
[Aquea 2010] Aquea, F.; Timmermann, T.; Arce-Johnson, P. Analysis of histone acetyltransferase and deacetylase families of Vitis vinifera (2010), Plant Physiol. Biochem., 48, 194-199.
[Kim 2009b] Kim, M.K.; Shin, J.M.; Eun, H.C.; Chung, J.H. The role of p300 histone acetyltransferase in UV-induced histone modifications and MMP-1 gene transcription (2009), PLoS ONE, 4, e4864.
[Yang 2011] Yang, Y.Y.; Yu-Ying, Y.; Grammel, M.; Markus, G.; Hang, H.C.; Howard, H.C. Identification of lysine acetyltransferase p300 substrates using 4-pentynoyl-coenzyme A and bioorthogonal proteomics (2011), Bioorg. Med. Chem. Lett., 21, 4976-4979.
[Yuan 2012] Yuan, H.; Rossetto, D.; Mellert, H.; Dang, W.; Srinivasan, M.; Johnson, J.; Hodawadekar, S.; Ding, E.C.; Speicher, K.; Abshiru, N.; Perry, R.; Wu, J.; Yang, C.; Zheng, Y.G.; Speicher, D.W.; Thibault, P.; Verreault, A.; Johnson, F.B.; Berger, S.L.; Sternglanz, R.; McMahon, S.B.; Cote, J.; Marmorstein, R. MYST protein acetyltransferase activity requires active site lysine autoacetylation (2012), EMBO J., 31, 58-70.
[Banerjee 2012] Banerjee, S.; M, A.; Rakshit, T.; Roy, N.S.; Kundu, T.K.; Roy, S.; Mukhopadhyay, R. Structural features of human histone acetyltransferase p300 and its complex with p53 (2012), FEBS Lett., 586, 3793-3798.
[He 2011] He, T.; Hong, S.Y.; Huang, L.; Xue, W.; Yu, Z.; Kwon, H.; Kirk, M.; Ding, S.J.; Su, K.; Zhang, Z. Histone acetyltransferase p300 acetylates Pax5 and strongly enhances Pax5-mediated transcriptional activity (2011), J. Biol. Chem., 286, 14137-14145.
[Jiang 2012] Jiang, J.; Lu, J.; Lu, D.; Liang, Z.; Li, L.; Ouyang, S.; Kong, X.; Jiang, H.; Shen, B.; Luo, C. Investigation of the acetylation mechanism by GCN5 histone acetyltransferase (2012), PLoS ONE, 7, e36660.
[Kolonko 2010] Kolonko, E.M.; Albaugh, B.N.; Lindner, S.E.; Chen, Y.; Satyshur, K.A.; Arnold, K.M.; Kaufman, P.D.; Keck, J.L.; Denu, J.M. Catalytic activation of histone acetyltransferase Rtt109 by a histone chaperone (2010), Proc. Natl. Acad. Sci. USA, 107, 20275-20280.
[Wu 2012] Wu, H.; Moshkina, N.; Min, J.; Zeng, H.; Joshua, J.; Zhou, M.M.; Plotnikov, A.N. Structural basis for substrate specificity and catalysis of human histone acetyltransferase 1 (2012), Proc. Natl. Acad. Sci. USA, 109, 8925-8930.
[Qian 2012] Qian, W.; Miki, D.; Zhang, H.; Liu, Y.; Zhang, X.; Tang, K.; Kan, Y.; La, H.; Li, X.; Li, S.; Zhu, X.; Shi, X.; Zhang, K.; Pontes, O.; Chen, X.; Liu, R.; Gong, Z.; Zhu, J. A histone acetyltransferase regulates active DNA demethylation in Arabidopsis (2012), Science, 336, 1445-1448.
[Jeffers 2016a] Jeffers, V.; Gao, H.; Checkley, L.A.; Liu, Y.; Ferdig, M.T.; Sullivan, W.J. Garcinol inhibits GCN5-mediated lysine acetyltransferase activity and prevents replication of the parasite Toxoplasma gondii (2016), Antimicrob. Agents Chemother., 60, 2164-2170.
[Carradori 2014] Carradori, S.; Rotili, D.; De Monte, C.; Lenoci, A.; D'Ascenzio, M.; Rodriguez, V.; Filetici, P.; Miceli, M.; Nebbioso, A.; Altucci, L.; Secci, D.; Mai, A. Evaluation of a large library of (thiazol-2-yl)hydrazones and analogues as histone acetyltransferase inhibitors: enzyme and cellular studies (2014), Eur. J. Med. Chem., 80, 569-578.
[Stilger 2013] Stilger, K.L.; Sullivan, W.J. Elongator protein 3 (Elp3) lysine acetyltransferase is a tail-anchored mitochondrial protein in Toxoplasma gondii (2013), J. Biol. Chem., 288, 25318-25329.
[Jeffers 2016b] Jeffers, V.; Gao, H.; Checkley, L.A.; Liu, Y.; Ferdig, M.T.; Sullivan, W.J. Garcinol inhibits GCN5-mediated lysine acetyltransferase activity and prevents replication of the parasite Toxoplasma gondii (2016), Antimicrob. Agents Chemother., 60, 2164-2170 .
[Shin 2017] Shin, S.; Choe, J. Crystal structure of Pseudomonas aeruginosa N-acetyltransferase PA4534 (2017), Biochem. Biophys. Res. Commun., 487, 236-240 .
[Tomar 2020] Tomar, J.; Hosur, R. Polyamine acetylation and substrate-induced oligomeric states in histone acetyltransferase of multiple drug resistant Acinetobacter baumannii (2020), Biochimie, 168, 268-276 .
[Ngo 2019] Ngo, L.; Brown, T.; Zheng, Y.G. Bisubstrate inhibitors to target histone acetyltransferase 1 (2019), Chem. Biol. Drug Des., 93, 865-873 .
[Zhang 2018b] Zhang, R.; Wang, J.; Zhao, L.; Liu, S.; Du, D.; Ding, H.; Chen, S.; Yue, L.; Liu, Y.C.; Zhang, C.; Liu, H.; Luo, C. Identification of novel inhibitors of histone acetyltransferase hMOF through high throughput screening (2018), Eur. J. Med. Chem., 157, 867-876 .
[Vo 2020] Vo, T.T.L.; Park, J.H.; Lee, E.J.; Nguyen, Y.T.K.; Han, B.W.; Nguyen, H.T.T.; Mun, K.C.; Ha, E.; Kwon, T.K.; Kim, K.W.; Jeong, C.H.; Seo, J.H. Characterization of lysine acetyltransferase activity of recombinant human ARD1/NAA10 (2020), Molecules, 25, 588 .
[Tao 2017] Tao, Y.; Zhong, C.; Zhu, J.; Xu, S.; Ding, J. Structural and mechanistic insights into regulation of HBO1 histone acetyltransferase activity by BRPF2 (2017), Nucleic Acids Res., 45, 5707-5719 .
[Lu Vo 2017] Lu Vo, T.; Park, J.; Seo, J.; Lee, E.; Choi, H.; Bae, S.; Le, H.; An, S.; Lee, H.; Wee, H.; Kim, K. ARD1-mediated aurora kinase A acetylation promotes cell proliferation and migration (2017), Oncotarget, 8, 57216-57230 .
[Carabetta 2019] Carabetta, V.J.; Greco, T.M.; Cristea, I.M.; Dubnau, D. YfmK is an Nepsilon-lysine acetyltransferase that directly acetylates the histone-like protein HBsu in Bacillus subtilis (2019), Proc. Natl. Acad. Sci. USA, 116, 3752-3757 .